MNXR121027: reaction in the MetaNetX namespace

Reaction: (2S)-2-methylbutanoyl-CoA + Acceptor = 2-methyl-3-butenoyl-CoA + a reduced two electron carrier
Not balanced or not checked.
Compounds:
- (2S)-2-methylbutanoyl-CoA (MNXM1364163; chebi:88166), C26H40N7O17P3S, charge -4, SMILES CC[C@H](C)C(=O)SCCNC(=O)CCNC(=O)[C@H](O)C(C)(C)COP(=O)([O-])OP(=O)([O-])OC[C@H]1O[C@@H](N2C=NC3=C2N=CN=C3N)[C@H](O)[C@@H]1OP(=O)([O-])[O-]
- Acceptor (MNXM8975; keggC:C00028)
- 2-methyl-3-butenoyl-CoA (MNXM164149; metacycM:CPD-19033), C26H38N7O17P3S, charge -4, SMILES C=CC(C)C(=O)SCCNC(=O)CCNC(=O)[C@H](O)C(C)(C)COP(=O)([O-])OP(=O)([O-])OC[C@H]1O[C@@H](N2C=NC3=C2N=CN=C3N)[C@H](O)[C@@H]1OP(=O)([O-])[O-]
- a reduced two electron carrier (MNXM36; metacycM:Donor-H2), H4*, charge 0, SMILES [H][*]([H])([H])[H]

The same reaction in each source database:
- MetaCyc RXN-17596: (2S)-2-methylbutanoyl-CoA + an oxidized electron carrier <= 2-methyl-3-butenoyl-CoA + a reduced two electron carrier
- ModelSEED rxn43175: 2-Methylbutyryl-CoA + Acceptor = Donor-H2 + 2-methyl-3-butenoyl-CoA
